# spo13

Organism: Schizosaccharomyces pombe
Source: Gene Ontology annotations (PomBase)

Targets (1):
- ypt2 (SPAC9E9.07c), GTPase Ypt2: target of guanyl-nucleotide exchange factor activity, direct assay, PMID 20130084

Regulator gene: SPCC1183.12, protein Spo13
